Reaction: 1,2-Diacyl-sn-glycerol(22:6(4Z,7Z,10Z,13Z,16Z,19Z)/22:6(4Z,7Z,10Z,13Z,16Z,19Z)) (MNXM1091575) + ATP (MNXM3) = 1-4,7,10,13,16,19-docosahexaenoyl-2-4,7,10,13,16,19-docosahexaenoyl-sn-glycerol-3-phosphate (MNXM1093582) + ADP (MNXM40333)
Not balanced or not checked.
Compounds:
- 1,2-Diacyl-sn-glycerol(22:6(4Z,7Z,10Z,13Z,16Z,19Z)/22:6(4Z,7Z,10Z,13Z,16Z,19Z)) (MNXM1091575; biggM:12dgr226n3)
- ATP (MNXM3; chebi:30616), C10H12N5O13P3, charge -4, SMILES NC1=NC=NC2=C1N=CN2[C@@H]1O[C@H](COP(=O)([O-])OP(=O)([O-])OP(=O)([O-])[O-])[C@@H](O)[C@H]1O
- 1-4,7,10,13,16,19-docosahexaenoyl-2-4,7,10,13,16,19-docosahexaenoyl-sn-glycerol-3-phosphate (MNXM1093582; biggM:pa226n3)
- ADP (MNXM40333; chebi:456216), C10H12N5O10P2, charge -3, SMILES NC1=NC=NC2=C1N=CN2[C@@H]1O[C@H](COP(=O)([O-])OP(=O)([O-])[O-])[C@@H](O)[C@H]1O

The same reaction in each source database:
- BiGG: ADP C10H12N5O10P2 + H+ + 1-4,7,10,13,16,19-docosahexaenoyl-2-4,7,10,13,16,19-docosahexaenoyl-sn-glycerol-3-phosphate = ATP C10H12N5O13P3 + 1,2-Diacyl-sn-glycerol(22:6(4Z,7Z,10Z,13Z,16Z,19Z)/22:6(4Z,7Z,10Z,13Z,16Z,19Z))

Names: Diacylglycerol kinase(22:6(4Z,7Z,10Z,13Z,16Z,19Z)/22:6(4Z,7Z,10Z,13Z,16Z,19Z))

Source identifiers: BiGG DAGK_DHA_DHA_c
MetaNetX MNXR155581
